iAF1260b: Inorganic Ion Transport and Metabolism
Organism: Escherichia coli str. K-12 substr. MG1655
105 reactions and 74 genes.
The model file names no subsystems; reactions are grouped by the subsystem or pathway that their identifiers have in BiGG, VMH, KEGG or MetaCyc, so a group may be only a fragment of its pathway.

- Silver [cytosol] + H+ [extracellular space] → Silver [extracellular space] + H+ [cytosol]. Silver transport out via proton antiport, encoded by cusA [b0575] and cusC [b0572] and cusF [b0573] and cusB [b0574]. MetaNetX MNXR95620.
- 2 Aerobactin + FADH2 → 2 Aerobactin minus Fe3 + FAD + 2 Fe2+ + 2 H+ in the cytosol. Aerobactin reductase, no gene assigned. MetaNetX MNXR95924.
- Aerobactin minus Fe3 [cytosol] + H+ [periplasm] → Aerobactin minus Fe3 [periplasm] + H+ [cytosol]. Aerobactin secretion (to periplasm), no gene assigned. MetaNetX MNXR95931.
- Fe2+ [cytosol] + H+ [periplasm] → Fe2+ [periplasm] + H+ [cytosol]. Iron (Fe+2) transport out via proton antiport (periplasm), encoded by fieF [b3915]. Rhea 29441, 29439; MetaNetX MNXR99506.
- ATP [cytosol] + Fe2+ [periplasm] + H2O [cytosol] → ADP [cytosol] + Fe2+ [cytosol] + H+ [cytosol] + Phosphate [cytosol]. Iron (II) transport via ABC system (periplasm), encoded by feoB [b3409]. MetaNetX MNXR99504.
- Fe2+ [periplasm] + H+ [periplasm] → Fe2+ [cytosol] + H+ [cytosol]. Iron (II) transport in via proton symport (periplasm), encoded by mntH [b2392]. Rhea 29579, 29582; MetaNetX MNXR99501.
- Fe2+ [periplasm] → Fe2+ [cytosol]. Iron (+2) transport in via permease (no H+), encoded by zupT [b3040]. Rhea 28488, 28487; MetaNetX MNXR99505.
- 4 Fe2+ + 4 H+ + O2 → 4 Iron (Fe3+) + 2 H2O in the periplasm. Ferroxidase (EC 1.16.3.1), encoded by cueO [b0123]. Rhea 11437, 11149; KEGG R00078; MetaNetX MNXR99561.
- ATP [cytosol] + Iron (Fe3+) [periplasm] + H2O [cytosol] → ADP [cytosol] + Iron (Fe3+) [cytosol] + H+ [cytosol] + Phosphate [cytosol]. Iron (III) transport via ABC system (periplasm to cytoplasm) (EC 3.6.3.30), no gene assigned. Rhea 12335, 12332; MetaNetX MNXR99525.
- 2 Aerobactin + Reduced FMN → 2 Aerobactin minus Fe3 + 2 Fe2+ + FMN + 2 H+ in the cytosol. Aerobactin reductase, no gene assigned. MetaNetX MNXR95925.
- 2 Aerobactin + Reduced riboflavin → 2 Aerobactin minus Fe3 + 2 Fe2+ + 2 H+ + Riboflavin in the cytosol. Aerobactin reductase, no gene assigned. MetaNetX MNXR95926.
- Aerobactin minus Fe3 + Iron (Fe3+) → Aerobactin in the extracellular space. Aerobactin Fe-loading reaction (spontaneous), spontaneous (no gene). MetaNetX MNXR95928.
- Calcium [cytosol] + H+ [periplasm] → Calcium [periplasm] + H+ [cytosol]. Calcium (Ca+2) transport out via proton antiport (periplasm), encoded by chaA [b1216]. MetaNetX MNXR96437.
- Calcium [cytosol] + Sodium [periplasm] ⇌ Calcium [periplasm] + Sodium [cytosol]. Calcium / sodium antiporter (1:1), encoded by yrbG [b3196]. Rhea 29258, 29256; MetaNetX MNXR96460.
- Arsenate + 2 Reduced glutathione → Arsenite + Oxidized glutathione + H2O in the cytosol. Arsenate reductase (EC 1.20.4.1), encoded by arsC [b3503] and grxB [b1064]. MetaNetX MNXR96113.
- 2 Coprogen + FADH2 → 2 Coprogen unloaded (no Fe(III)) + FAD + 2 Fe2+ + 2 H+ in the cytosol. Coprogen(Fe(III)) reductase, no gene assigned. MetaNetX MNXR96868.
- Coprogen unloaded (no Fe(III)) [cytosol] + H+ [periplasm] → Coprogen unloaded (no Fe(III)) [periplasm] + H+ [cytosol]. Coprogen unloaded secretion, no gene assigned. MetaNetX MNXR96872.
- Coprogen unloaded (no Fe(III)) [periplasm] + H+ [periplasm] → Coprogen unloaded (no Fe(III)) [extracellular space] + H+ [cytosol]. Coprogen unloaded secretion (extracellular), no gene assigned. MetaNetX MNXR96871.
- Coprogen unloaded (no Fe(III)) + Iron (Fe3+) → Coprogen in the extracellular space. Coprogen Fe-loading reaction (spontaneaous), spontaneous (no gene). MetaNetX MNXR96874.
- 2 Coprogen + Reduced FMN → 2 Coprogen unloaded (no Fe(III)) + 2 Fe2+ + FMN + 2 H+ in the cytosol. Coprogen(Fe(III)) reductase, no gene assigned. MetaNetX MNXR96869.
- 2 Coprogen + Reduced riboflavin → 2 Coprogen unloaded (no Fe(III)) + 2 Fe2+ + 2 H+ + Riboflavin in the cytosol. Coprogen(Fe(III)) reductase, no gene assigned. MetaNetX MNXR96870.
- 2 Chloride [periplasm] + H+ [cytosol] → 2 Chloride [cytosol] + H+ [periplasm]. Chloride transport out via proton antiport (2:1) (periplasm), encoded by clcA [b0155] or clcB [b1592]. Rhea 29569, 29567; MetaNetX MNXR96796.
- ATP [cytosol] + Cu+ [cytosol] + H2O [cytosol] → ADP [cytosol] + Cu+ [periplasm] + H+ [cytosol] + Phosphate [cytosol]. Copper (Cu +1) ABC transporter (periplasm) (EC 3.6.3.54), encoded by copA [b0484]. Rhea 25795, 25794; MetaNetX MNXR96949.
- 4 Cu+ + 4 H+ + O2 → 4 Copper + 2 H2O in the periplasm. Cuprous Oxidase (Cu+1) (EC 1.16.3), encoded by cueO [b0123]. Rhea 30086, 30085; MetaNetX MNXR96948.
- Copper [periplasm] → Copper [cytosol]. Copper transport in via permease (no H+), encoded by zupT [b3040]. Rhea 28705, 28706; MetaNetX MNXR96951.
- ATP [cytosol] + Copper [cytosol] + H2O [cytosol] → ADP [cytosol] + Copper [periplasm] + H+ [cytosol] + Phosphate [cytosol]. Copper (Cu+2) ABC transporter (periplasm) (EC 3.6.3.4), encoded by zntA [b3469]. Rhea 10376, 10377; MetaNetX MNXR96950.
- Hydrogen cyanide + Thiosulfate → H+ + Sulfite + Thiocyanate in the periplasm. Cyanide sulfurtransferase (periplasmic) (EC 2.8.1.1), encoded by pspE [b1308]. Rhea 16883, 16884; KEGG R01931; MetaNetX MNXR138187.
- Reduced FMN + Isethionic acid + O2 → FMN + Glycolaldehyde + H2O + H+ + Sulfite in the cytosol. FMNH2-dependent monooxygenase (EC 1.14.14.5), encoded by ssuD [b0935]. Rhea 29718, 29715; MetaNetX MNXR99485.
- Reduced FMN + Methanesulfonate + O2 → Formaldehyde + FMN + H2O + H+ + Sulfite in the cytosol. FMNH2-dependent monooxygenase (methanesulfonate) (EC 1.14.14.34, 1.14.14.5), encoded by ssuD [b0935]. Rhea 29307, 29309; KEGG R10206; MetaNetX MNXR99487.
- Ethanesulfonate + Reduced FMN + O2 → Acetaldehyde + FMN + H2O + H+ + Sulfite in the cytosol. FMNH2-dependent monooxygenase (ethanesulfonate), encoded by ssuD [b0935]. Rhea 29730, 29727; MetaNetX MNXR99489.
- Butanesulfonate + Reduced FMN + O2 → Butanal + FMN + H2O + H+ + Sulfite in the cytosol. FMNH2-dependent monooxygenase (butanesulfonate) (EC 1.14.14.5), encoded by ssuD [b0935]. MetaNetX MNXR99491.
- Reduced FMN + O2 + Sulfoacetate → FMN + Glyoxylate + H2O + H+ + Sulfite in the cytosol. FMNH2-dependent monooxygenase (sulfoacetate), encoded by ssuD [b0935]. Rhea 29312, 29311; MetaNetX MNXR99495.
- ATP [cytosol] + Fe(III)dicitrate [periplasm] + H2O [cytosol] → ADP [cytosol] + 2 Citrate [cytosol] + Iron (Fe3+) [cytosol] + H+ [cytosol] + Phosphate [cytosol]. Iron transport from ferric-dicitrate via ABC system (periplasm), encoded by fecD [b4288] and fecC [b4289] and fecE [b4287] and fecB [b4290]. MetaNetX MNXR99508.
- ATP [cytosol] + Ferric 2,3-dihydroxybenzoylserine [periplasm] + H2O [cytosol] → ADP [cytosol] + Ferric 2,3-dihydroxybenzoylserine [cytosol] + H+ [cytosol] + Phosphate [cytosol]. Ferric 2,3-dihydroxybenzoylserine transport via ABC system (periplasm), encoded by fepD [b0590] and fepB [b0592] and fepG [b0589] and fepC [b0588]. MetaNetX MNXR99511.
- Ferric 2,3-dihydroxybenzoylserine → 2,3-dihydroxybenzoylserine + Iron (Fe3+) in the cytosol. Release of Fe(III) from ferric 2,3-dihydroxybenzoylserine, no gene assigned. MetaNetX MNXR99510.
- ATP [cytosol] + Fe(III)hydroxamate [periplasm] + H2O [cytosol] → ADP [cytosol] + Fe(III)hydroxamate [cytosol] + H+ [cytosol] + Phosphate [cytosol]. Ferric-dicitrate transport via ABC system (periplasm), encoded by fhuC [b0151] and fhuB [b0153] and fhuD [b0152]. MetaNetX MNXR99519.
- FADH2 + 2 Fe(III)hydroxamate → FAD + 2 Fe2+ + 2 Fe(III)hydoxamate, unloaded + 2 H+ in the cytosol. Fe(III)hydroxamate reductase, no gene assigned. MetaNetX MNXR99514.
- Fe(III)hydoxamate, unloaded [cytosol] + H+ [periplasm] → Fe(III)hydoxamate, unloaded [periplasm] + H+ [cytosol]. Fe(III)hydroxamate unloaded secretion, no gene assigned. MetaNetX MNXR99517.
- Fe(III)hydoxamate, unloaded [periplasm] + H+ [periplasm] → Fe(III)hydoxamate, unloaded [extracellular space] + H+ [cytosol]. Fe(III)hydroxamate unloaded secretion (extracellular), no gene assigned. MetaNetX MNXR99518.
- Iron (Fe3+) + Fe(III)hydoxamate, unloaded → Fe(III)hydroxamate in the extracellular space. Fe(III) hydroxamate Fe-loading reaction (spontaneaous), spontaneous (no gene). MetaNetX MNXR99520.
- 2 Fe(III)hydroxamate + Reduced FMN → 2 Fe2+ + 2 Fe(III)hydoxamate, unloaded + FMN + 2 H+ in the cytosol. Fe(III)hydroxamate reductase, no gene assigned. MetaNetX MNXR99515.
- 2 Fe(III)hydroxamate + Reduced riboflavin → 2 Fe2+ + 2 Fe(III)hydoxamate, unloaded + 2 H+ + Riboflavin in the cytosol. Fe(III)hydroxamate reductase, no gene assigned. MetaNetX MNXR99516.
- ATP [cytosol] + Generic ferrioxamine-Fe-III [periplasm] + H2O [cytosol] → ADP [cytosol] + Generic ferrioxamine-Fe-III [cytosol] + H+ [cytosol] + Phosphate [cytosol]. Ferroxamine transport via ABC system (periplasm), encoded by fhuD [b0152] and fhuC [b0151] and fhuB [b0153]. MetaNetX MNXR143100.
- FADH2 + 2 Generic ferrioxamine-Fe-III → FAD + 2 Fe2+ + 2 Ferroxamine minus Fe(3) + 2 H+ in the cytosol. Ferroxamine reductase, no gene assigned. MetaNetX MNXR143097.
- Ferroxamine minus Fe(3) [cytosol] + H+ [periplasm] → Ferroxamine minus Fe(3) [periplasm] + H+ [cytosol]. Ferroxamine (minus Fe3) secretion (to periplasm), no gene assigned. MetaNetX MNXR99555.
- Ferroxamine minus Fe(3) [periplasm] + H+ [periplasm] → Ferroxamine minus Fe(3) [extracellular space] + H+ [cytosol]. Ferroxamine (minus Fe3) secretion (to extracellular), no gene assigned. MetaNetX MNXR99554.
- Iron (Fe3+) + Ferroxamine minus Fe(3) → Generic ferrioxamine-Fe-III in the extracellular space. Ferroxamine Fe3-loading reaction (spontaneous), spontaneous (no gene). MetaNetX MNXR143101.
- 2 Generic ferrioxamine-Fe-III + Reduced FMN → 2 Fe2+ + 2 Ferroxamine minus Fe(3) + FMN + 2 H+ in the cytosol. Ferroxamine reductase, no gene assigned. MetaNetX MNXR143098.
- 2 Generic ferrioxamine-Fe-III + Reduced riboflavin → 2 Fe2+ + 2 Ferroxamine minus Fe(3) + 2 H+ + Riboflavin in the cytosol. Ferroxamine reductase, no gene assigned. MetaNetX MNXR143099.
- ATP [cytosol] + Ferrichrome [periplasm] + H2O [cytosol] → ADP [cytosol] + Ferrichrome [cytosol] + H+ [cytosol] + Phosphate [cytosol]. Ferrichrome transport via ABC system (periplasm) (EC 3.6.3.34), encoded by fhuD [b0152] and fhuC [b0151] and fhuB [b0153]. MetaNetX MNXR99535.
- FADH2 + 2 Ferrichrome → FAD + 2 Fe2+ + 2 Ferrichrome minus Fe(III) + 2 H+ in the cytosol. Ferrichrome reductase, no gene assigned. MetaNetX MNXR99530.
- Ferrichrome minus Fe(III) [cytosol] + H+ [periplasm] → Ferrichrome minus Fe(III) [periplasm] + H+ [cytosol]. Ferrichrome (minus Fe) secretion (to periplasm), no gene assigned. MetaNetX MNXR99534.
- Ferrichrome minus Fe(III) [periplasm] + H+ [periplasm] → Ferrichrome minus Fe(III) [extracellular space] + H+ [cytosol]. Ferrichrome (minus Fe) secretion (to extracellular), no gene assigned. MetaNetX MNXR99533.
- Iron (Fe3+) + Ferrichrome minus Fe(III) → Ferrichrome in the extracellular space. Ferrichrome Fe(III)-loading reaction (spontaneous), spontaneous (no gene). MetaNetX MNXR99536.
- 2 Ferrichrome + Reduced FMN → 2 Fe2+ + 2 Ferrichrome minus Fe(III) + FMN + 2 H+ in the cytosol. Ferrichrome reductase, no gene assigned. MetaNetX MNXR99531.
- 2 Ferrichrome + Reduced riboflavin → 2 Fe2+ + 2 Ferrichrome minus Fe(III) + 2 H+ + Riboflavin in the cytosol. Ferrichrome reductase, no gene assigned. MetaNetX MNXR99532.
- ATP [cytosol] + Fe-enterobactin [periplasm] + H2O [cytosol] → ADP [cytosol] + Fe-enterobactin [cytosol] + H+ [cytosol] + Phosphate [cytosol]. Fe-enterobactin transport via ABC system (periplasm) (EC 3.6.3.34), encoded by fepB [b0592] and fepD [b0590] and fepC [b0588] and fepG [b0589]. MetaNetX MNXR99546.
- Fe-enterobactin + 3 H2O → 3 2,3-dihydroxybenzoylserine + Iron (Fe3+) + 3 H+ in the cytosol. Enterochelin Esterase (Fe containing), encoded by fes [b0585]. Rhea 30114, 30111; MetaNetX MNXR97935.
- FADH2 + 2 Fe-enterobactin → 2 Enterochelin + FAD + 2 Fe2+ + 2 H+ in the cytosol. Fe-enterobactin reduction (Fe(III)-unloading), no gene assigned. MetaNetX MNXR99543.
- Enterochelin + 3 H2O → 3 2,3-dihydroxybenzoylserine + 3 H+ in the cytosol. Enterochelin Esterase (EC 3.1.1), encoded by fes [b0585]. Rhea 28021, 28019; MetaNetX MNXR97934.
- 2 Fe-enterobactin + Reduced FMN → 2 Enterochelin + 2 Fe2+ + FMN + 2 H+ in the cytosol. Fe-enterobactin reduction (Fe(III)-unloading), no gene assigned. MetaNetX MNXR99544.
- 2 Fe-enterobactin + Reduced riboflavin → 2 Enterochelin + 2 Fe2+ + 2 H+ + Riboflavin in the cytosol. Fe-enterobactin reduction (Fe(III)-unloading), no gene assigned. MetaNetX MNXR99545.
- Enterochelin [periplasm] + H+ [periplasm] → Enterochelin [extracellular space] + H+ [cytosol]. Enterochelin transport (secretion periplasm), no gene assigned. MetaNetX MNXR99548.
- Enterochelin + Iron (Fe3+) → Fe-enterobactin in the extracellular space. Enterobactin Fe(III) binding (spontaneous), spontaneous (no gene). MetaNetX MNXR99547.
- Hydrogen sulfide + 2 O2 → 2 H+ + Sulfate in the cytosol. Hydrogen sulfide oxidation, no gene assigned. MetaNetX MNXR100493.
- ATP [cytosol] + H2O [cytosol] + Mercury charged 2 [cytosol] → ADP [cytosol] + H+ [cytosol] + Mercury charged 2 [periplasm] + Phosphate [cytosol]. Mercury (Hg+2) ABC transporter (periplasm), encoded by zntA [b3469]. MetaNetX MNXR100623.
- H+ [periplasm] + Mercury charged 2 [cytosol] → H+ [cytosol] + Mercury charged 2 [periplasm]. Mercury (Hg+2) transport out via proton antiport (periplasm), encoded by fieF [b3915]. MetaNetX MNXR100624.
- ATP [cytosol] + H2O [cytosol] + Molybdate [periplasm] → ADP [cytosol] + H+ [cytosol] + Molybdate [cytosol] + Phosphate [cytosol]. Molybdate transport via ABC system (periplasm) (EC 3.6.3.29), encoded by (modA [b0763] and modB [b0764] and modC [b0765]) or (cysA [b2422] and cysU [b2424] and sbp [b3917] and cysW [b2423]) or (cysU [b2424] and cysA [b2422] and cysW [b2423] and cysP [b2425]). Rhea 22020, 22023; MetaNetX MNXR101689.
- 2 H+ [cytosol] + Magnesium [periplasm] ⇌ 2 H+ [periplasm] + Magnesium [cytosol]. Magnesium (Mg+2) transport in/out via proton antiport (periplasm), no gene assigned. MetaNetX MNXR101508.
- Magnesium [periplasm] → Magnesium [cytosol]. Magnesium (+2) transport in via diffusion, encoded by corA [b3816]. Rhea 29827, 29828; MetaNetX MNXR101507.
- ATP [cytosol] + H2O [cytosol] + Magnesium [periplasm] → ADP [cytosol] + H+ [cytosol] + Magnesium [cytosol] + Phosphate [cytosol]. Magnesium (Mg+2) ABC transporter (ubtake, periplasm) (EC 3.6.3.2), encoded by mgtA [b4242]. Rhea 10261, 10262; MetaNetX MNXR101505.
- Nitrous oxide [periplasm] ⇌ Nitrous oxide [cytosol]. Nitrious oxide transport (diffusion), spontaneous (no gene). MetaNetX MNXR101797.
- 3 H+ [periplasm] + 2 Sodium [cytosol] → 3 H+ [cytosol] + 2 Sodium [periplasm]. Sodium proton antiporter (H:NA is 1.5) (periplasm), encoded by nhaB [b1186]. Rhea 29249, 29250; MetaNetX MNXR101914.
- 2 H+ [periplasm] + Sodium [cytosol] → 2 H+ [cytosol] + Sodium [periplasm]. Sodium proton antiporter (H:NA is 2) (periplasm), encoded by nhaA [b0019]. Rhea 29252, 29251; MetaNetX MNXR101915.
- H+ [periplasm] + Sodium [cytosol] → H+ [cytosol] + Sodium [periplasm]. Sodium transport out via proton antiport (cytoplasm to periplasm), encoded by mdfA [b0842] or chaA [b1216]. Rhea 29422, 29420; MetaNetX MNXR101803.
- Ammonium [periplasm] ⇌ Ammonium [cytosol]. Ammonia reversible transport (periplasm), encoded by amtB [b0451] (can also be spontaneous). Rhea 28749, 28748; MetaNetX MNXR101950.
- Nitric oxide [periplasm] ⇌ Nitric oxide [cytosol]. NO transport (diffusion), spontaneous (no gene). MetaNetX MNXR101998.
- O2 [periplasm] ⇌ O2 [cytosol]. O2 transport via diffusion (periplasm), spontaneous (no gene). MetaNetX MNXR102090.
- H+ [periplasm] + Phosphate [periplasm] ⇌ H+ [cytosol] + Phosphate [cytosol]. Phosphate reversible transport via symport (periplasm), encoded by pitB [b2987] or pitA [b3493]. Rhea 29939, 29941; MetaNetX MNXR102872.
- ATP [cytosol] + H2O [cytosol] + Phosphate [periplasm] → ADP [cytosol] + H+ [cytosol] + 2 Phosphate [cytosol]. Phosphate transport via ABC system (uptake, periplasm) (EC 3.6.3.27), encoded by pstS [b3728] and pstA [b3726] and pstC [b3727] and pstB [b3725]. Rhea 24441, 24442; MetaNetX MNXR102870.
- Sulfur dioxide [periplasm] ⇌ Sulfur dioxide [cytosol]. SO2 transport via diffusion (periplasm), spontaneous (no gene). MetaNetX MNXR104456.
- ATP [cytosol] + H2O [cytosol] + Sulfate [periplasm] → ADP [cytosol] + H+ [cytosol] + Phosphate [cytosol] + Sulfate [cytosol]. Sulfate transport via ABC system (periplasm) (EC 3.6.3.25), encoded by (cysW [b2423] and cysP [b2425] and cysA [b2422] and cysU [b2424]) or (sbp [b3917] and cysW [b2423] and cysA [b2422] and cysU [b2424]) or (modC [b0765] and modB [b0764] and modA [b0763]). Rhea 10192, 10193; MetaNetX MNXR104655.
- ATP [cytosol] + H2O [cytosol] + Thiosulfate [periplasm] → ADP [cytosol] + H+ [cytosol] + Phosphate [cytosol] + Thiosulfate [cytosol]. Thiosulfate transport via ABC system (periplasm) (EC 3.6.3.25), encoded by (cysU [b2424] and cysA [b2422] and cysP [b2425] and cysW [b2423]) or (cysW [b2423] and sbp [b3917] and cysU [b2424] and cysA [b2422]). Rhea 29872, 29873; MetaNetX MNXR104964.
- ATP [cytosol] + H2O [cytosol] + Tungstate [periplasm] → ADP [cytosol] + H+ [cytosol] + Phosphate [cytosol] + Tungstate [cytosol]. Tungstate transport via ABC system (periplasm) (EC 3.6.3.55), encoded by modB [b0764] and modA [b0763] and modC [b0765]. Rhea 35030, 35028; MetaNetX MNXR104978.
- ATP [cytosol] + Cadmium [cytosol] + H2O [cytosol] → ADP [cytosol] + Cadmium [periplasm] + H+ [cytosol] + Phosphate [cytosol]. Cadmium (Cd+2) ABC transporter (periplasm) (EC 3.6.3.46, 3.6.3.3), encoded by zntA [b3469]. Rhea 12134, 12135; MetaNetX MNXR96495.
- Cadmium [periplasm] → Cadmium [cytosol]. Cadmium (+2) transport in via permease (no H+), encoded by zupT [b3040]. Rhea 28709, 28708; MetaNetX MNXR96499.
- Cadmium [cytosol] + H+ [periplasm] → Cadmium [periplasm] + H+ [cytosol]. Cadmium (Cd+2) transport out via proton antiport (periplasm), encoded by zitB [b0752] or fieF [b3915]. Rhea 28740, 28741; MetaNetX MNXR96497.
- Co2+ [periplasm] → Co2+ [cytosol]. Cobalt transport in via permease (no H+), encoded by zupT [b3040] or corA [b3816]. Rhea 28579, 28580; MetaNetX MNXR96821.
- ATP [cytosol] + Co2+ [cytosol] + H2O [cytosol] → ADP [cytosol] + Co2+ [periplasm] + H+ [cytosol] + Phosphate [cytosol]. Cobalt (Co+2) ABC transporter (periplasm), encoded by zntA [b3469]. Rhea 32782, 32779; MetaNetX MNXR96819.
- Co2+ [cytosol] + H+ [periplasm] → Co2+ [periplasm] + H+ [cytosol]. Cobalt (Co+2) transport out via proton antiport (periplasm), encoded by zitB [b0752] or fieF [b3915]. MetaNetX MNXR96820.
- ATP [cytosol] + H2O [cytosol] + Potassium [periplasm] → ADP [cytosol] + H+ [cytosol] + Potassium [cytosol] + Phosphate [cytosol]. Potassium ABC transporter (periplasm) (EC 3.6.3.10, 3.6.3.12), encoded by kdpA [b0698] and kdpC [b0696] and kdpB [b0697]. Rhea 16777, 16778; MetaNetX MNXR100657.
- H+ [periplasm] + Potassium [cytosol] → H+ [cytosol] + Potassium [periplasm]. Potassium transport out via proton antiport (periplasm), encoded by mdfA [b0842] or kefC [b0047] or kefB [b3350] or chaA [b1216]. Rhea 29470, 29467; MetaNetX MNXR100939.
- H+ [periplasm] + Potassium [periplasm] → H+ [cytosol] + Potassium [cytosol]. Potassium transport in via proton symport (periplasm), encoded by (sapD [b1291] and trkA [b3290] and trkH [b3849]) or kup [b3747] or kch [b1250] or (trkG [b1363] and trkA [b3290] and sapD [b1291]). Rhea 28490, 28493; MetaNetX MNXR100951.
- H+ [periplasm] + Manganese [cytosol] → H+ [cytosol] + Manganese [periplasm]. Manganese (Mn+2) transport out via proton antiport (periplasm), encoded by zitB [b0752] or fieF [b3915]. MetaNetX MNXR101669.
- Manganese [periplasm] → Manganese [cytosol]. Manganese transport in via permease (no H+), encoded by zupT [b3040]. Rhea 28702, 28699; MetaNetX MNXR101670.
- H+ [periplasm] + Nitrite [periplasm] ⇌ H+ [cytosol] + Nitrite [cytosol]. Nitrite transport in via proton symport, reversible (periplasm), encoded by nirC [b3367] or narK [b1223]. MetaNetX MNXR101984.
- Nitrite [cytosol] + Nitrate [periplasm] → Nitrite [periplasm] + Nitrate [cytosol]. Nitrate transport in via nitrite antiport (periplasm), encoded by narK [b1223] or narU [b1469]. Rhea 28746, 28743; MetaNetX MNXR101995.
- ATP [cytosol] + H2O [cytosol] + Nickel [cytosol] → ADP [cytosol] + H+ [cytosol] + Nickel [periplasm] + Phosphate [cytosol]. Nickle (Ni+2) ABC transporter (periplasm) (EC 3.6.3.24), encoded by zntA [b3469]. Rhea 15560, 15559; MetaNetX MNXR101955.
- Nickel [periplasm] → Nickel [cytosol]. Nickel (+2) transport in via permease (no H+), encoded by corA [b3816]. Rhea 29833, 29831; MetaNetX MNXR101958.
- H+ [periplasm] + Nickel [cytosol] → H+ [cytosol] + Nickel [periplasm]. Nickle (Ni+2) transport out via proton antiport (periplasm), encoded by zitB [b0752] or fieF [b3915]. MetaNetX MNXR101956.
- ATP [cytosol] + H2O [cytosol] + Nickel [periplasm] → ADP [cytosol] + H+ [cytosol] + Nickel [cytosol] + Phosphate [cytosol]. Nickel transport via ABC system (uptake, periplasm) (EC 3.6.3.24), encoded by mgtA [b4242] or (nikD [b3479] and nikB [b3477] and nikE [b3480] and nikC [b3478] and nikA [b3476]). Rhea 15557, 15558; MetaNetX MNXR101959.
- ATP [cytosol] + H2O [cytosol] + Zinc [cytosol] → ADP [cytosol] + H+ [cytosol] + Phosphate [cytosol] + Zinc [periplasm]. Zinc (Zn+2) ABC transporter, efflux (periplasm) (EC 3.6.3.5), encoded by zntA [b3469]. Rhea 20622, 20624; MetaNetX MNXR105277.
- Zinc [periplasm] → Zinc [cytosol]. Zinc transport in via permease (no H+), encoded by zupT [b3040]. Rhea 29353, 29351; MetaNetX MNXR105280.
- H+ [periplasm] + Zinc [cytosol] → H+ [cytosol] + Zinc [periplasm]. Zinc (Zn+2) transport out via proton antiport (periplasm), encoded by zitB [b0752] or fieF [b3915]. Rhea 28842, 28840; MetaNetX MNXR105278.
- ATP [cytosol] + H2O [cytosol] + Zinc [periplasm] → ADP [cytosol] + H+ [cytosol] + Phosphate [cytosol] + Zinc [cytosol]. Zinc (Zn+2) transport via ABC system (periplasm) (EC 3.6.3.5), encoded by znuA [b1857] and znuB [b1859] and znuC [b1858]. Rhea 29796, 29798; MetaNetX MNXR105281.

Genes: cusA, cusC, cusF, cusB, chaA, arsC, grxB, yrbG, zntA, zitB, fieF, zupT, corA, clcA, clcB, cueO, copA, pspE, fes, ssuD, feoB, mntH, fecD, fecC, fecE, fecB, fepD, fepB, fepG, fepC, fhuC, fhuB, fhuD, kdpA, kdpC, kdpB, sapD, trkA, trkH, kup, kch, trkG, mdfA, kefC, kefB, modA, modB, modC, cysA, cysU, sbp, cysW, cysP, mgtA, nhaB, nhaA, amtB, nirC, narK, narU, nikD, nikB, nikE, nikC, nikA, pitB, pitA, pstS, pstA, pstC, pstB, znuA, znuB, znuC